CXCL17 activation of MAS receptor leading to chemotaxis (Human)
GO-CAM causal activity model. Organism: Homo sapiens.
Gene products: ARRB2, CXCL17, MAS1

Activities in causal order:
1. chemokine activity, enabled by CXCL17 [direct assay: PMID 39293486]
   input: MAS1 [PMID 41167449]
   occurs in: extracellular region [PMID 23115081]
   part of: chemokine-mediated signaling pathway [PMID 41167449]
   directly positively regulates (+) step 2 (MAS1 G protein-coupled receptor activity) [direct assay: PMID 39293486]

2. G protein-coupled receptor activity, enabled by MAS1 [direct assay: PMID 16611642]
   occurs in: plasma membrane [PMID 16611642]
   part of: chemokine-mediated signaling pathway [PMID 41167449]
   indirectly positively regulates (+) step 3 (ARRB2 protein-macromolecule adaptor activity) [direct assay: PMID 16611642]

3. protein-macromolecule adaptor activity, enabled by ARRB2 [direct assay: PMID 22810587]
   occurs in: cytoplasm [PMID 15611106]
   part of: chemokine-mediated signaling pathway [PMID 41167449]